Regulon: GntR regulon
Organism: Psychromonas ingrahamii 37
Source: RegPrecise 3
Regulator type: Transcription factor
Regulation mode: repressor
Size: 9 genes in 3 operons
Method: comparative genomics reconstruction; positions are relative to the first gene's start codon
Biological process: Gluconate utilization
Effector: Gluconate
Regulator family: LacI
Regulator locus tag: Ping_2929
Regulog: GntR - Psychromonadaceae/Aeromonadales

Regulated operons:
- gntK-edd-eda. Sites: TCAAGTTACGGCTAATATGT at -78 (score 5); ATATGTTACCCGTAACTTAG at -64 (score 5.6). Genes: gntK (Ping_2932): Thermoresistant gluconokinase (EC 2.7.1.12); edd (Ping_2931): Phosphogluconate dehydratase (EC 4.2.1.12); eda (Ping_2930): 2-keto-3-deoxygluconate 6-phosphate aldolase (EC 4.1.2.14).
- gntX-gntY-gntZ-gntK2-gnd. Sites: GTAAGTTACCGGTAACATTC at -98 (score 6); ATCAGTTACCGGTAACCTAT at -76 (score 5.2). Genes: gntX (Ping_2933): Predicted gluconate TRAP family transporter, DctP subunit; gntY (Ping_2934): Predicted gluconate TRAP family transporter, DctQ subunit; gntZ (Ping_2935): Predicted gluconate TRAP family transporter, DctM subunit; gntK2 (Ping_2936): Thermoresistant gluconokinase (EC 2.7.1.12); gnd (Ping_2937): 6-phosphogluconate dehydrogenase, decarboxylating (EC 1.1.1.44).
- gntR. Site: TTATGTTACAGGTAACATTT at -21 (score 6.1). Genes: gntR (Ping_2929): Gluconate utilization transcriptional regulator GntR, LacI family.
